MNXR205280: reaction in the MetaNetX namespace

Reaction: Prostaglandin PGE2 glyceryl ester + H2O = H(+) + prostaglandin E2 + glycerol
Mass and charge balanced.

The same reaction in each source database:
- VMH HMR_1341: Water + Prostaglandin PGE2 glyceryl ester => h + prostaglandin E2(1-) + Glycerol
